Rolitetracycline nitrate (JAN/USAN)
KEGG drug D01486

Properties
* Formula: (C27H33N3O8)2. 2HNO3. 3H2O
* Exact mass: 1234.4765
* Mol weight: 1235.20

Efficacy
* Antibacterial, Protein biosynthesis inhibitor

Targets
* 30S ribosomal subunit

Pathways of the targets
* Ribosome (ko03010)

Interactions
* Drug interaction

Class
* Antibacterial
* DG01197  Tetracycline antibiotic

Classification
* Anatomical Therapeutic Chemical (ATC) classification > J ANTIINFECTIVES FOR SYSTEMIC USE > J01 ANTIBACTERIALS FOR SYSTEMIC USE > J01A TETRACYCLINES > J01AA Tetracyclines > J01AA09 Rolitetracycline
* Drug groups > Antibacterial > DG01197  Tetracycline antibiotic > DG00515  Rolitetracycline
* Antimicrobials > Antibacterials > Protein biosynthesis inhibitor > Tetracycline

Comment
* Same as: C12933
* ATC code: J01AA09
* Chemical structure group: DG00515

Cross-references
* CAS: 26657-13-6
* PubChem: 7848549
* ChEBI: 32105
* LigandBox: D01486
